ciprofibrate
Rattus norvegicus, Comparative Toxicogenomics Database, MeSH C019304

Ciprofibrate results in increased expression of mRNA:
- Acaa2, Acot1, Acot2, Acot3, Acot4, Acox1, Acsl1, Aldh1a1, Cpt1b, Cpt2, Cyp2b1, Fabp1, Hadhb, Pdk4, Retsat, Slc25a20, Slc25a34 (PMID 27225895)
- Cyp2b2, Cyp2e1 (PMID 7587954)
- Nqo1, Sod1 (PMID 7676460)
- Bdh1 (PMID 1777922)
- Cyp3a23-3a1 (PMID 10215695)
- Cyp4a1 (PMID 19647067)
- Ehhadh (PMID 2390105)
- Hsd17b4 (PMID 9209713)
- Nr1i3 (PMID 20208394)

Ciprofibrate results in decreased expression of mRNA:
- Cyp1a2, Cyp3a2, Gclc, Gsta1, Gsta2, Gsta3, Gstm1 (PMID 7676460)

Ciprofibrate results in increased activity of protein:
- Acox1, Sod1 (PMID 19544052)
- Cat (PMID 9736482)
- Cyp4a1 (PMID 7676460)
- Ppara (PMID 9688458)

Ciprofibrate results in increased expression of protein:
- Cat (PMID 15965953)
- Cyp4a1 (PMID 2390105)
- Ech1 (PMID 1740018)
- Hgf (PMID 1370768)
- Nr1i3 (PMID 20208394)

Ciprofibrate results in decreased activity of protein:
- Gpx1, Sod2 (PMID 19544052)
- Bdh1 (PMID 1777922)
- Gclc (PMID 7676460)

Ciprofibrate results in decreased expression of protein:
- Asgr1, Dpp4, Egfr (PMID 2404574)

Interactions in context:
- [Dexamethasone co-treated with ciprofibrate] results in increased expression of CAT protein (PMID 15965953)
- pyridine promotes the reaction [ciprofibrate results in increased expression of CYP2B1 protein] (PMID 7587954)
- pyridine promotes the reaction [ciprofibrate results in increased expression of CYP2B2 protein] (PMID 7587954)
- [Acetone co-treated with ciprofibrate] results in increased expression of CYP2E1 protein (PMID 7587954)
- pyridine promotes the reaction [ciprofibrate results in increased expression of CYP2E1 protein] (PMID 7587954)
- [Thiazoles co-treated with ciprofibrate] results in increased expression of CYP2E1 protein (PMID 7587954)
- INS protein affects the reaction [ciprofibrate results in increased expression of CYP3A23-3A1 mRNA] (PMID 10215695)
- [Diethylnitrosamine co-treated with ciprofibrate] results in decreased expression of GJB1 protein (PMID 1973356)
- [Ethylnitrosourea co-treated with ciprofibrate] results in decreased expression of GJB1 protein (PMID 1973356)
- ciprofibrate binds to and results in increased activity of PPARA protein (PMID 15853379, 16731579)
- UGT2B1 protein results in increased glucuronidation of ciprofibrate (PMID 8302279)

Effects on cell and tissue processes:
- ciprofibrate results in increased cell population proliferation, in Liver (PMID 8001245)
- ciprofibrate results in increased cell population proliferation, in Liver, Hepatocytes (PMID 9024675)
- Dexamethasone inhibits the reaction [ciprofibrate results in increased cell population proliferation], in Liver, Hepatocytes (PMID 9024675)
